A KEGG ortholog group

Functional classification
- KEGG Orthology (KO) > Brite Hierarchies > Protein families: genetic information processing > Chromosome and associated proteins
- Chromosome and associated proteins > Eukaryotic type > Heterochromatin formation proteins > Other heterochromatin formation proteins

Name of this ortholog: M-phase phosphoprotein 8
KEGG ortholog K21871
Symbol: MPHOSPH8, MPP8

Genes in model organisms
- Homo sapiens (human): MPHOSPH8
- Mus musculus (house mouse): Mphosph8
- Rattus norvegicus (rat): Mphosph8
- Danio rerio (zebrafish): mphosph8

Cross-references
- GO: 0035064

References
- Matsumoto-Taniura N et al. Identification of novel M phase phosphoproteins by expression cloning. Mol Biol Cell 7:1455-69 (1996) PMID:8885239
